A compound

Properties:
Formula: C18H16O6
Exact mass: 328.0947
Mol weight: 328.316

Name of this compound: Ophiopogonanone A
KEGG compound C17475

Cross-references:
PubChem: 96023823
ChEBI: 81117
KNApSAcK: C00037584
NIKKAJI: J976.609J
